EP300 (EP300 lysine acetyltransferase) (part 2 of 3)
Homo sapiens, OmniPath curated transcription factor targets

Targets, with the resources that list them, continued:
- GABRB3: ENCODE-distal
- GABRE: ENCODE-distal
- GAGE1 (G antigen 1): ENCODE-distal
- GAGE12F: ENCODE-distal
- GAGE2C: ENCODE-distal
- GAGE2D: ENCODE-distal
- GAGE4: ENCODE-distal
- GALNT1 (polypeptide N-acetylgalactosaminyltransferase 1): ENCODE-distal
- GAPDH (glyceraldehyde-3-phosphate dehydrogenase): ENCODE-distal
- GAS2: ENCODE-distal
- GAS7: ENCODE-distal
- GATA1 (GATA binding protein 1): ENCODE-distal
- GATA3: ENCODE-distal
- GATM: ENCODE-distal
- GBP3: ENCODE-distal
- GBP4 (guanylate binding protein 4): ENCODE-distal
- GCLC: ENCODE-distal
- GDF15: ENCODE-proximal
- GET3: ENCODE-proximal
- GFAP: CollecTRI, TRRUST; PMID 20414733
- GFI1: ENCODE-distal
- GFM2: ENCODE-distal
- GFOD1: ENCODE-distal
- GFRA1: ENCODE-distal
- GGT1: ENCODE-distal
- GGT5: ENCODE-distal
- GGTLC2: ENCODE-distal
- GIPC1: ENCODE-proximal
- GJA3: ENCODE-distal
- GJA4: ENCODE-distal
- GJB3: ENCODE-distal
- GJB4: ENCODE-distal
- GJB5: ENCODE-distal
- GLIPR2: ENCODE-distal
- GLT1D1: ENCODE-distal
- GLTP: ENCODE-distal
- GLTPD2: ENCODE-distal
- GMPS: ENCODE-distal
- GNA15: ENCODE-distal
- GNAS: ENCODE-distal
- GNAZ: ENCODE-proximal
- GNB2: ENCODE-proximal
- GNG11: ENCODE-distal
- GNG3: ENCODE-proximal
- GNG4: ENCODE-distal
- GNGT2: ENCODE-distal
- GNPDA2 (glucosamine-6-phosphate deaminase 2): ENCODE-distal
- GOLGA7B: ENCODE-distal
- GOLPH3L: ENCODE-distal
- GPC3: ENCODE-distal
- GPC5: ENCODE-proximal
- GPC6: ENCODE-proximal
- GPCPD1: ENCODE-distal
- GPD1L: ENCODE-distal
- GPN1: ENCODE-distal
- GPR108: ENCODE-proximal
- GPR132: ENCODE-distal
- GPR141: ENCODE-distal
- GPR153 (G protein-coupled receptor 153): ENCODE-distal
- GPR155: ENCODE-distal
- GPR15LG (G protein-coupled receptor 15 ligand): ENCODE-distal
- GPR162: ENCODE-distal
- GPR18: ENCODE-distal
- GPR183: ENCODE-distal
- GPR35: ENCODE-distal
- GPR37: ENCODE-distal
- GPR55: ENCODE-distal
- GPR65: ENCODE-distal
- GPRC5A: ENCODE-proximal
- GPRC5C: ENCODE-distal
- GPT2: ENCODE-proximal
- GPX2: ENCODE-distal
- GRAMD1A: ENCODE-distal
- GRAMD2B: ENCODE-distal
- GRB14: ENCODE-distal
- GREM1: ENCODE-distal
- GRHL2: ENCODE-distal
- GRHL3: ENCODE-distal
- GSC (goosecoid homeobox): ENCODE-distal
- GSDMA: ENCODE-distal
- GSDMB: ENCODE-distal
- GSDMC: ENCODE-distal
- GSDME: ENCODE-distal
- GSE1: ENCODE-proximal
- GSN: ENCODE-distal
- GSTA4 (glutathione S-transferase alpha 4): ENCODE-proximal
- GTF2H2: ENCODE-distal
- GTF2I: ENCODE-distal
- GTPBP2: ENCODE-distal
- GTSF1 (gametocyte specific factor 1): ENCODE-distal
- GUCY1B1: ENCODE-distal
- GUK1: ENCODE-distal
- GYPC (glycophorin C (Gerbich blood group)): ENCODE-distal
- H1-1: ENCODE-distal
- H1-3: ENCODE-distal
- H1-4: ENCODE-distal, ENCODE-proximal
- H1-6: ENCODE-distal
- H2AC1: ENCODE-distal
- H2AC12: ENCODE-proximal
- H2AC14: ENCODE-proximal
- H2AC17: ENCODE-proximal
- H2AC20: ENCODE-proximal
- H2AC21: ENCODE-proximal
- H2AC25: ENCODE-proximal
- H2AC6: ENCODE-distal, ENCODE-proximal
- H2AC7: ENCODE-proximal
- H2AC8: ENCODE-distal, ENCODE-proximal
- H2BC11: ENCODE-proximal
- H2BC12: ENCODE-proximal
- H2BC13: ENCODE-proximal
- H2BC14: ENCODE-proximal
- H2BC15: ENCODE-proximal
- H2BC17: ENCODE-proximal
- H2BC18: ENCODE-distal
- H2BC21: ENCODE-distal, ENCODE-proximal
- H2BC26: ENCODE-proximal
- H2BC5: ENCODE-distal, ENCODE-proximal
- H2BC6: ENCODE-distal, ENCODE-proximal
- H2BC9: ENCODE-distal
- H3C3: ENCODE-distal, ENCODE-proximal
- H4C9: ENCODE-distal, ENCODE-proximal
- HAMP: ENCODE-distal
- HAPLN1: ENCODE-distal
- HAS1: ENCODE-distal
- HAUS8: ENCODE-proximal
- HAVCR2: ENCODE-distal
- HCAR2: ENCODE-distal
- HCFC1 (host cell factor C1): ENCODE-distal
- HCLS1: ENCODE-distal
- HCN2 (hyperpolarization activated cyclic nucleotide gated potassium and sodium channel 2): ENCODE-distal
- HDAC1: ENCODE-distal
- HDAC2: ENCODE-proximal
- HDAC7: ENCODE-distal
- HDAC9 (histone deacetylase 9): ENCODE-distal
- HDLBP: ENCODE-distal
- HECTD2: ENCODE-distal
- HECW2: ENCODE-distal
- HEMGN: ENCODE-distal
- HEPACAM: ENCODE-distal
- HEPH: ENCODE-distal
- HEPHL1: ENCODE-distal
- HES1: ENCODE-proximal
- HES6: ENCODE-distal
- HES7: ENCODE-proximal
- HEXB: ENCODE-distal
- HEY1: ENCODE-distal
- HEYL: ENCODE-distal
- HGD (homogentisate 1,2-dioxygenase): ENCODE-distal
- HIF3A: ENCODE-distal
- HINFP: CollecTRI, TRRUST; PMID 17826007
- HIRA: ENCODE-proximal
- HK1: ENCODE-distal
- HLA-DMA (major histocompatibility complex, class II, DM alpha): ENCODE-distal
- HLA-DMB: ENCODE-distal
- HLA-DPA1: ENCODE-distal
- HLA-DPB1: ENCODE-distal
- HLA-DQA1: ENCODE-distal
- HLA-DQA2: ENCODE-distal
- HLA-DQB1: ENCODE-distal
- HLA-DRA: ENCODE-distal
- HLA-DRB1: ENCODE-distal
- HLF: ENCODE-distal
- HMGN4: ENCODE-proximal
- HMOX2: ENCODE-distal
- HMSD: ENCODE-distal
- HNF4A: ENCODE-proximal
- HNMT: ENCODE-distal, ENCODE-proximal
- HNRNPA0: ENCODE-proximal
- HNRNPA1: ENCODE-proximal
- HNRNPA3: ENCODE-distal
- HNRNPF: ENCODE-distal
- HNRNPR: ENCODE-distal
- HOXB9: ENCODE-distal
- HOXC10: ENCODE-distal
- HOXC5: ENCODE-distal
- HOXC6: ENCODE-distal
- HP: ENCODE-distal, ENCODE-proximal
- HPD: ENCODE-distal
- HPN: ENCODE-distal
- HPR: ENCODE-proximal
- HRC: ENCODE-distal
- HS3ST4: ENCODE-distal
- HSD17B14 (hydroxysteroid 17-beta dehydrogenase 14): ENCODE-distal
- HSD17B2: ENCODE-distal
- HSH2D: ENCODE-distal
- HSP90AB1: ENCODE-proximal
- HSPA1A: ENCODE-proximal
- HSPA1B: ENCODE-proximal
- HSPA5: ENCODE-proximal
- HSPA6 (heat shock protein family A (Hsp70) member 6): ENCODE-proximal
- HSPA7: ENCODE-proximal
- HSPB1: ENCODE-proximal
- HSPB2 (heat shock protein family B (small) member 2): ENCODE-distal
- HSPB3: ENCODE-distal
- HSPD1: ENCODE-proximal
- HSPE1: ENCODE-proximal
- HTR2B (5-hydroxytryptamine receptor 2B): ENCODE-distal
- HTRA1: ENCODE-distal
- HVCN1: ENCODE-distal
- HYAL1: ENCODE-distal
- HYCC1: ENCODE-distal
- HYI: ENCODE-distal
- HYOU1: ENCODE-distal
- IARS1: ENCODE-distal
- ICAM2: ENCODE-distal
- ICAM3: ENCODE-distal
- ICAM4: ENCODE-distal
- ICAM5: ENCODE-distal
- ICOS: ENCODE-distal
- ID1 (inhibitor of DNA binding 1): ENCODE-proximal
- ID2: ENCODE-proximal
- IFI27: ENCODE-distal
- IFI44L: ENCODE-distal
- IFIT1: ENCODE-distal
- IFNB1: KEGG-MEDICUS
- IFNG (interferon gamma): CollecTRI, TRRUST; PMID 12836278
- IGF1 (insulin like growth factor 1): CollecTRI, TRRUST; PMID 18281476
- IGF2: ENCODE-distal
- IGFBP1: ENCODE-distal, ENCODE-proximal
- IGFBP3: CollecTRI, TRRUST; PMID 12200149
- IGFBP6: ENCODE-distal
- IGFBPL1: ENCODE-distal
- IGFL1: ENCODE-distal
- IGFL3: ENCODE-distal
- IGFLR1 (IGF like family receptor 1): ENCODE-distal
- IGLL5: ENCODE-proximal
- IGSF1 (immunoglobulin superfamily member 1): ENCODE-distal
- IKZF2: ENCODE-distal
- IKZF3: ENCODE-distal
- IL12B: CollecTRI, TRRUST; PMID 15482860
- IL12RB1: ENCODE-distal
- IL13RA2: ENCODE-distal
- IL16: ENCODE-distal
- IL1A (interleukin 1 alpha): ENCODE-distal
- IL1B: ENCODE-distal
- IL1RN (interleukin 1 receptor antagonist): ENCODE-distal, ENCODE-proximal
- IL20RB: ENCODE-distal
- IL21R: ENCODE-distal
- IL24: ENCODE-proximal
- IL2RG: ENCODE-distal
- IL33: ENCODE-distal
- IL36G: ENCODE-distal
- IL40: ENCODE-distal
- IL4I1: ENCODE-distal
- IL5: CollecTRI, TRRUST; PMID 16922677
- IL6: CollecTRI, ENCODE-proximal, TRRUST; PMID 19966855
- IL7: ENCODE-distal
- ILF2: ENCODE-proximal
- ILRUN: ENCODE-distal
- INF2: ENCODE-distal
- ING3: ENCODE-distal
- INPP4B: ENCODE-distal
- INSIG2: ENCODE-proximal
- IP6K2: ENCODE-distal
- IP6K3: ENCODE-distal
- IPCEF1: ENCODE-distal
- IPO4: ENCODE-proximal
- IPO5: ENCODE-distal
- IQCE: ENCODE-distal
- IQCH: ENCODE-proximal
- IRAG2: ENCODE-distal
- IRF2: ENCODE-distal
- IRF2BP2: ENCODE-proximal
- IRF4: ENCODE-distal
- IRF6: ENCODE-distal
- IRF8: ENCODE-distal
- IRF9 (interferon regulatory factor 9): ENCODE-proximal
- IRS1: ENCODE-proximal
- ISLR: ENCODE-distal
- ISM2: ENCODE-distal
- ISYNA1: ENCODE-distal
- ITGA11: ENCODE-distal
- ITGA5: ENCODE-distal
- ITGA7: ENCODE-distal
- ITGAL: ENCODE-distal
- ITGAX: ENCODE-distal
- ITGB1: ENCODE-distal
- ITGB1BP1: ENCODE-distal
- ITGB1BP2: ENCODE-distal
- ITGB4: ENCODE-distal
- ITGB7: ENCODE-distal
- ITIH2: ENCODE-distal, ENCODE-proximal
- ITPKC: ENCODE-proximal
- ITPR1: ENCODE-distal
- ITPRID2: ENCODE-distal
- IVL: ENCODE-distal
- JAM3: ENCODE-distal
- JPH2: ENCODE-distal
- JSRP1: ENCODE-distal
- JUP: ENCODE-distal
- KANK3: ENCODE-distal
- KAT6A: ENCODE-proximal
- KCNB1: ENCODE-distal
- KCNE4: ENCODE-distal
- KCNH2 (potassium voltage-gated channel subfamily H member 2): ENCODE-distal
- KCNJ15: ENCODE-distal
- KCTD1: ENCODE-distal
- KCTD2: ENCODE-proximal
- KCTD20: ENCODE-distal
- KDM5B: ENCODE-distal
- KDM7A: ENCODE-distal
- KEAP1: ENCODE-distal
- KHDC4: ENCODE-distal
- KHNYN: ENCODE-proximal
- KHSRP (KH-type splicing regulatory protein): ENCODE-distal
- KIAA0930: ENCODE-distal
- KIF2C: ENCODE-proximal
- KISS1: ENCODE-distal
- KLC3: ENCODE-distal
- KLF1: ENCODE-distal
- KLF5: ENCODE-proximal
- KLF7: ENCODE-distal
- KLK10: ENCODE-distal
- KLK11: ENCODE-distal
- KLK3: CollecTRI, TRRUST; PMID 23884959
- KLK5: ENCODE-distal
- KLK6: ENCODE-distal
- KLK7: ENCODE-distal
- KLK8: ENCODE-distal
- KLK9: ENCODE-distal
- KLRK1: ENCODE-proximal
- KNL1: ENCODE-proximal
- KPNB1: ENCODE-distal
- KRT1: ENCODE-distal
- KRT13: ENCODE-distal
- KRT14: ENCODE-distal
- KRT15: ENCODE-distal
- KRT16: CollecTRI, ENCODE-distal, SIGNOR, TRRUST; PMID 12954631, 16214953
- KRT17: ENCODE-distal
- KRT18: ENCODE-distal, ENCODE-proximal
- KRT19: ENCODE-distal, ENCODE-proximal
- KRT23 (keratin 23): ENCODE-distal
- KRT31: ENCODE-distal
- KRT37: ENCODE-proximal
- KRT4: ENCODE-distal
- KRT5 (keratin 5): ENCODE-distal
- KRT6A: ENCODE-distal
- KRT6B (keratin 6B): ENCODE-distal
- KRT6C: ENCODE-distal
- KRT7: ENCODE-distal
- KRT75: ENCODE-distal
- KRTAP3-1: ENCODE-proximal
- KRTAP5-6: ENCODE-proximal
- KRTDAP: ENCODE-distal
- KYNU: ENCODE-proximal
- LAD1: ENCODE-distal
- LAMA2: ENCODE-distal
- LAMA3: CollecTRI, ENCODE-distal, TRRUST; PMID 10713141
- LAMA4 (laminin subunit alpha 4): ENCODE-distal
- LAMB3: ENCODE-distal
- LAMC2: ENCODE-distal
- LAMC3: ENCODE-proximal
- LAMP1: ENCODE-distal
- LAPTM5: ENCODE-distal
- LASP1: ENCODE-proximal
- LAT (linker for activation of T cells): ENCODE-distal
- LAT2: ENCODE-distal
- LATS1: ENCODE-distal
- LCE1C: ENCODE-distal
- LCE3D: ENCODE-distal
- LCN15: ENCODE-distal
- LCN2: ENCODE-distal
- LCP1: ENCODE-distal
- LEPR: ENCODE-distal
- LGALS14 (galectin 14): ENCODE-distal
- LGALS2: ENCODE-distal
- LGALS7B: ENCODE-distal
- LGR4: ENCODE-distal
- LGR5: ENCODE-distal, ENCODE-proximal
- LHX6: ENCODE-distal
- LIMA1: ENCODE-distal
- LIME1: ENCODE-distal
- LIMK1: ENCODE-distal
- LINC01554: ENCODE-proximal
- LIPC: ENCODE-distal
- LITAF: ENCODE-distal
- LLGL2: ENCODE-distal
- LMCD1: ENCODE-distal
- LMO2: ENCODE-distal
- LMO7: ENCODE-distal
- LNPK: ENCODE-distal
- LOXL3 (lysyl oxidase like 3): ENCODE-distal
- LPIN1: ENCODE-distal
- LPP: ENCODE-distal
- LRG1: ENCODE-distal
- LRPPRC: ENCODE-distal, ENCODE-proximal
- LRRC32: ENCODE-distal
- LRRC41: ENCODE-proximal
- LRRC61: ENCODE-distal
- LRRK2: ENCODE-distal
- LSP1: ENCODE-distal
- LSR (lipolysis stimulated lipoprotein receptor): ENCODE-distal, ENCODE-proximal
- LTA4H: ENCODE-proximal
- LTB4R2: ENCODE-distal
- LUZP4: ENCODE-distal
- LY6K: ENCODE-distal
- LY86: ENCODE-distal
- LY9: ENCODE-distal
- LYL1: ENCODE-distal
- LYPD1: ENCODE-distal
- LYPD6: ENCODE-distal
- LYPD6B: ENCODE-distal
- LYZ: ENCODE-distal, ENCODE-proximal
- LZTFL1: ENCODE-distal
- LZTS1: ENCODE-distal
- MAB21L1: ENCODE-distal
- MACF1: ENCODE-distal
- MAD1L1: ENCODE-distal
- MAD2L2: ENCODE-distal
- MAGEA12: ENCODE-distal
- MAGEA2B: ENCODE-distal
- MAGEA3: ENCODE-distal
- MAGEA6: ENCODE-distal
- MAGEA9B: ENCODE-distal
- MAGEB1: ENCODE-distal
- MAGEB2 (MAGE family member B2): ENCODE-distal
- MAGEC1: ENCODE-distal
- MAGEC2: ENCODE-distal
- MAL2: ENCODE-proximal
- MAN1A1: ENCODE-distal
- MAN2B2: ENCODE-distal
- MANEAL: ENCODE-distal
- MAOA: ENCODE-distal
- MAP1LC3B: ENCODE-proximal
- MAP4K1: ENCODE-distal
- MAP4K2 (mitogen-activated protein kinase kinase kinase kinase 2): ENCODE-distal
- MAP7D1: ENCODE-distal
- MAPK1: ENCODE-proximal
- MAPK9: ENCODE-distal
- MAPT: ENCODE-distal
- MAST3: ENCODE-distal
- MAT1A: ENCODE-distal
- MAT2A: ENCODE-proximal
- MATN3: ENCODE-distal
- MBL2: ENCODE-proximal
- MBNL1: ENCODE-proximal
- MBNL3 (muscleblind like splicing regulator 3): ENCODE-distal
- MBP: ENCODE-distal
- MBTD1: ENCODE-proximal
- MBTPS1: ENCODE-distal
- MCAM: ENCODE-distal
- MCFD2: ENCODE-distal
- MCM4: ENCODE-proximal
- MCM5: ENCODE-distal
- MCOLN2: ENCODE-distal
- MDFI: ENCODE-distal
- MDH1: ENCODE-distal
- MDM2: CollecTRI, ENCODE-distal, TRRUST; PMID 11591713
- MDM4: ENCODE-proximal
- ME3: ENCODE-distal
- MED15: ENCODE-distal
- MED16: ENCODE-proximal
- MEF2C: ENCODE-distal
- MEIOB (meiosis specific with OB-fold): ENCODE-distal
- MFAP3L: ENCODE-distal
- MFGE8: ENCODE-distal
- MGAT1: ENCODE-distal
- MGLL: ENCODE-distal
- MGMT: CollecTRI, TRRUST; PMID 22675172
- MGST2: ENCODE-distal, ENCODE-proximal
- MIA2: ENCODE-proximal
- MICALL2: ENCODE-distal
- MIDEAS: ENCODE-proximal
- MIDN: ENCODE-proximal
- MIF: ENCODE-distal
- MLLT6: ENCODE-proximal
- MLPH: ENCODE-distal
- MMD: ENCODE-distal
- MME: ENCODE-distal
- MMP10: ENCODE-distal
- MMP16 (matrix metallopeptidase 16): ENCODE-distal
- MMP23B: ENCODE-distal
- MMP9: CollecTRI, TRRUST; PMID 18985009
- MMRN1: ENCODE-distal
- MMRN2: ENCODE-distal
- MNDA: ENCODE-distal
- MOB4: ENCODE-proximal
- MOGAT2: ENCODE-distal
- MOGAT3: ENCODE-distal
- MOK: ENCODE-distal
- MORN2: ENCODE-distal
- MPHOSPH6: ENCODE-distal
- MPP1: ENCODE-distal
- MPZL1: ENCODE-proximal
- MR1: ENCODE-distal
- MRAS: ENCODE-distal
- MRPL40: ENCODE-proximal
- MRPL46: ENCODE-proximal
- MRPS11: ENCODE-proximal
- MRPS18B: ENCODE-proximal
- MRPS22: ENCODE-distal
- MS4A1 (membrane spanning 4-domains A1): ENCODE-distal
- MSC: ENCODE-distal
- MSH2: ENCODE-distal
- MSH5: ENCODE-proximal
- MST1: ENCODE-distal
- MST1L: ENCODE-distal
- MSTN (myostatin): ENCODE-distal
- MSX2: ENCODE-distal
- MT1G: ENCODE-distal
- MTERF3: ENCODE-proximal
- MTF2: ENCODE-distal
- MTFR1L: ENCODE-distal
- MTMR14: ENCODE-proximal
- MTRNR2L1: ENCODE-distal, ENCODE-proximal
- MTRNR2L2: ENCODE-proximal
- MTRNR2L4 (MT-RNR2 like 4 (pseudogene)): ENCODE-distal
- MTRNR2L8: ENCODE-proximal
- MTTP: ENCODE-distal
- MUC19: ENCODE-distal
- MUCL1: ENCODE-distal
- MYADM: ENCODE-proximal
- MYB: ENCODE-distal
- MYBPH: ENCODE-distal
- MYC: CollecTRI, TRRUST; PMID 19279113
- MYEOV: ENCODE-distal
- MYF5: ENCODE-distal
- MYF6: ENCODE-distal
- MYH14: ENCODE-distal
- MYH3: ENCODE-distal
- MYH7: ENCODE-distal
- MYH8: ENCODE-distal
- MYL1: ENCODE-distal
- MYL11: ENCODE-distal
- MYL12A: ENCODE-distal, ENCODE-proximal
- MYL2: ENCODE-distal
- MYL4: ENCODE-distal
- MYMK: ENCODE-distal
- MYNN: ENCODE-proximal
- MYO16: ENCODE-distal
- MYO1B: ENCODE-distal
- MYO1G (myosin IG): ENCODE-distal
- MYO3B: ENCODE-distal
- MYO5C: ENCODE-distal
- MYO7A: ENCODE-distal
- MYO9B: ENCODE-proximal
- MYOCD: ENCODE-distal
- MYOG: ENCODE-distal
- MZT1: ENCODE-distal
- MZT2B (mitotic spindle organizing protein 2B): ENCODE-distal
- NACC1: ENCODE-distal
- NADSYN1: ENCODE-distal
- NALF1: ENCODE-proximal
- NAPSA (napsin A aspartic peptidase): ENCODE-distal
- NARF: ENCODE-distal
- NAV2: ENCODE-distal
- NBAS: ENCODE-distal
- NBPF1: ENCODE-proximal
- NCAM1: ENCODE-distal
- NCAPD2: ENCODE-distal
- NCCRP1: ENCODE-distal
- NCF2: ENCODE-distal
- NCKAP1: ENCODE-distal
- NCOA3: ENCODE-distal
- NCR1: ENCODE-distal
- NDC1 (NDC1 transmembrane nucleoporin): ENCODE-distal
- NDRG2: ENCODE-distal
- NDST2: ENCODE-proximal
- NDUFS7: ENCODE-distal, ENCODE-proximal
- NDUFV2: ENCODE-distal
- NEB: ENCODE-distal
- NECTIN4: ENCODE-distal
- NEDD4L: ENCODE-distal
- NEK10: ENCODE-proximal
- NEK3: ENCODE-distal
- NEK6: ENCODE-distal
- NEXN: ENCODE-distal
- NFAT5: ENCODE-proximal
- NFATC2: ENCODE-distal
- NFE2: ENCODE-distal
- NFE2L2: ENCODE-proximal
- NFIL3: ENCODE-proximal
- NFKB1: CollecTRI, TRRUST; PMID 9560267
- NFKBIA: ENCODE-proximal
- NFYB: ENCODE-proximal
- NGFR: ENCODE-distal
- NHSL3: ENCODE-distal
- NIBAN2: ENCODE-distal, ENCODE-proximal
- NIBAN3: ENCODE-distal
- NIPAL4: ENCODE-distal
- NKD1: ENCODE-proximal
- NKG7: ENCODE-distal
- NLE1: ENCODE-proximal
- NLRP2: ENCODE-distal
- NME1: ENCODE-distal
- NMRK2: ENCODE-distal
- NMU: ENCODE-distal
- NNAT: ENCODE-distal
- NNMT: ENCODE-distal, ENCODE-proximal
- NOCT: ENCODE-proximal
- NOD2: ENCODE-distal
- NOG: ENCODE-distal
- NOP53: ENCODE-distal
- NOP56: ENCODE-proximal
- NOP9: ENCODE-proximal
- NOSTRIN: ENCODE-distal
- NOTCH3: ENCODE-distal
- NOTUM: ENCODE-distal
- NPIPA1: ENCODE-distal
- NPR1: ENCODE-proximal
- NPTX2: ENCODE-distal
- NQO2: ENCODE-distal
- NR0B2: CollecTRI, ENCODE-distal, ENCODE-proximal, TRRUST; PMID 18842595
- NR1D1: ENCODE-proximal
- NR1H4: CollecTRI, TRRUST; PMID 18842595
- NR2F1: ENCODE-distal
- NR5A1: ENCODE-distal
- NR6A1: ENCODE-proximal
- NSD2: ENCODE-distal
- NSMAF: ENCODE-distal
- NTF3: ENCODE-distal
- NTM: ENCODE-distal
- NUCB2: ENCODE-distal
- NUCLEOLIN: ENCODE-distal
- NUDT3: ENCODE-distal
- NUP153: ENCODE-distal
- NUP160: ENCODE-distal, ENCODE-proximal
- NUP214: ENCODE-distal, ENCODE-proximal
- NUP58 (nucleoporin 58): ENCODE-distal
- NUPR1: ENCODE-distal
- NUSAP1: ENCODE-distal
- NXF3: ENCODE-distal
- OAS1: ENCODE-distal
- OAS2: ENCODE-distal
- OCIAD2: ENCODE-distal
- ODAM: ENCODE-distal
- OFD1: ENCODE-distal
- OGA: ENCODE-proximal
- OLA1: ENCODE-distal
- OLFM1: ENCODE-distal
- OLFM2: ENCODE-distal
- OLR1: ENCODE-proximal
- OPA1: ENCODE-distal
- OPTN: ENCODE-distal
- OR2B2: ENCODE-proximal
- ORC3: ENCODE-distal
- ORMDL3: ENCODE-distal
- OSBPL10: ENCODE-distal
- OSGIN1: ENCODE-proximal
- OXTR: ENCODE-distal
- P2RX4: ENCODE-distal
- P2RX5: ENCODE-distal
- P2RY10: ENCODE-distal
- P2RY11: ENCODE-distal
- P2RY2: ENCODE-distal
- P2RY8: ENCODE-distal
- P3H2: ENCODE-distal
- P4HA3: ENCODE-distal
- PACSIN1: ENCODE-distal
- PADI2: ENCODE-distal
- PAFAH1B3: ENCODE-proximal
- PAGE1: ENCODE-distal
- PAH: ENCODE-distal
- PALS2: ENCODE-distal
- PARK7: ENCODE-proximal
- PARP1: CollecTRI, TRRUST; PMID 17065349
- PARP15: ENCODE-distal
- PARP16: ENCODE-proximal
- PARP2: ENCODE-proximal
- PARVG: ENCODE-distal
- PASD1 (PAS domain containing repressor 1): ENCODE-distal
- PCDHB5: ENCODE-distal
- PCDHGA11: ENCODE-distal
- PCDHGA12: ENCODE-distal
- PCK1: ENCODE-proximal
- PCK2 (phosphoenolpyruvate carboxykinase 2, mitochondrial): ENCODE-proximal
- PCMT1: ENCODE-distal
- PCNA: CollecTRI, TRRUST; PMID 10618724
- PCOLCE (procollagen C-endopeptidase enhancer): ENCODE-distal
- PDE4DIP: ENCODE-distal, ENCODE-proximal
- PDE5A: ENCODE-distal
- PDGFRA: ENCODE-distal
- PDHB (pyruvate dehydrogenase E1 subunit beta): ENCODE-distal
- PDIK1L: ENCODE-distal
- PDK2: ENCODE-distal
- PDLIM3: ENCODE-distal
- PDLIM7: ENCODE-distal
- PDPN: ENCODE-distal
- PDXDC1: ENCODE-distal
- PECR: ENCODE-distal
- PERP: ENCODE-distal
- PEX39: ENCODE-proximal
- PEX5L: ENCODE-distal
- PFDN4: ENCODE-proximal
- PFN2: ENCODE-distal
- PGC: ENCODE-proximal
- PGCKA1 (PDCD10 and GCKIII kinases associated 1): ENCODE-distal, ENCODE-proximal
- PGK1: ENCODE-distal
- PGM2: ENCODE-distal
- PHACTR1: ENCODE-distal
- PHGDH: ENCODE-distal
- PHLDB2: ENCODE-proximal
- PHRF1: ENCODE-proximal
- PI3: ENCODE-proximal
- PI4KA: ENCODE-proximal
- PICALM: ENCODE-distal
- PIK3AP1: ENCODE-distal
- PIK3CG: ENCODE-distal
- PIK3R3: ENCODE-proximal
- PIK3R5 (phosphoinositide-3-kinase regulatory subunit 5): ENCODE-distal
- PIM1: ENCODE-distal
- PIP4K2B: ENCODE-proximal
- PIP5K1C: ENCODE-distal
- PJA2: ENCODE-distal
- PKD2: ENCODE-distal
- PKLR: ENCODE-distal
- PKNOX1: ENCODE-proximal
- PKP1: ENCODE-distal
- PKP3: ENCODE-distal
- PLA1A: ENCODE-distal
- PLA2G10 (phospholipase A2 group X): ENCODE-distal
- PLCB4: ENCODE-distal
- PLCG2: ENCODE-distal
- PLD1: ENCODE-proximal
- PLEK: ENCODE-distal
- PLEKHA6: ENCODE-distal
- PLEKHG3: ENCODE-distal
- PLEKHS1: ENCODE-distal
- PLIN2 (perilipin 2): ENCODE-distal
- PLOD2: ENCODE-proximal
- PLPP3: ENCODE-distal
- PLVAP: ENCODE-distal
- PLXDC1: ENCODE-proximal
- PLXNB2: ENCODE-distal
- PLXND1: ENCODE-distal
- PMAIP1: ENCODE-distal
- PMEPA1: ENCODE-distal
- PMF1: ENCODE-proximal
- PMVK: ENCODE-proximal
- PNN: ENCODE-proximal
- POC1B: ENCODE-distal
